Pathway figure: Pyrimidine salvage pathway in S
Paper: Saccharomyces cerevisiae URH1 (Encoding Uridine-Cytidine N-Ribohydrolase): Functional Complementation by a Nucleoside Hydrolase from a Protozoan Parasite and by a Mammalian Uridine Phosphorylase. Rudolf Mitterbauer, et al. Appl Environ Microbiol. 2002 Mar;68(3):1336-1343. PMC123776, F1
Text mining of the figure suggests these Homo sapiens genes: UPRT, UCK1, MATN1

Caption: Pyrimidine salvage pathway in S. cerevisiae. In the strains used, de novo biosynthesis of pyrimidines is conditionally blocked by a ura3 mutation before UMP. Reactions leading to the conversion of UTP into CTP and further to DNA and RNA synthesis are indicated merely by dashed lines. External uridine is taken up by uridine permease (encoded by FUI1). Uridine can be either directly converted into UMP by uridine kinase (URK1) or first converted into uracil by uridine ribohydrolase (encoded by URH1 = YDR400w) (this study) and then into UMP by uracil phosphoribosyltransferase (encoded by FUR1). Cytidine can be converted into uridine by cytidine deaminase (encoded by CDD1), and cytosine can be converted into uracil by cytosine deaminase (encoded by FCY1), respectively. Uptake of cytosine (and cytidine) is mediated by a cytosine-purine permease (encoded by FCY2).
